Protein N-glycosylation pathways in the Golgi apparatus in plants, P
An overview of protein N-glycosylation diversity in microalgae. Julia van Bockstaele-Fuentes, et al. Front Plant Sci. 2025;16(NA). PMC12507850, F4

Protein N-glycosylation pathways in the Golgi apparatus in plants, P. tricornutum and C. reinhardtii. GnT I and II, N-acetylglucosaminyltransferases I and II; Man I and II, α-mannosidases I and II; FucT, fucosyltransferase; XylT, xylosyltransferase; GalT, galactosyltransferase; HEXO, N-acetylhexoaminidase. GlcNAc, N-acetylglucosamine; Man, mannose; Gal, galactose; Fuc, fucose; Xyl, xylose; Me, methyl. Mature N-glycans were biochemically characterized in P. tricornutum and C. reinhardtii (Baïet et al., 2011; Mathieu-Rivet et al., 2013; Lucas et al., 2018, 2020). Structures were drawn according to Varki et al. (2015)
